# EREG
Type: protein
Organism: Homo sapiens
Identifier: O14944
Protein name: Proepiregulin

Curated causal relations that act on it:
ADAM17 (Disintegrin and metalloproteinase domain-containing protein 17) up-regulates the activity of EREG by cleavage.
  Evidence (PMID 26284334; Homo sapiens): ADAM17 is involved in the release and activation of several growth factors and cytokine receptor ligands. Among the growth factors activated by ADAM17 are TGF-alpha, amphiregulin, epiregulin and HB-EGF